Disease: Trichorhinophalangeal syndrome
KEGG disease H00977
Category: Congenital malformation

Trichorhinophalangeal syndromes (TRPS) is a rare peripheral dysostosis with mainly autosomal dominant inheritance. Three different forms of TRPS are known: type I (TRPS1), type II (TRPS2) and type III (TRPS3). They are characterized by sparse hair, bulbous pear-shaped nose, long and flat philtrum, thin upper lip, and protruding ears. Skeletal abnormalities that are frequently observed include epiphyses of the middle phalanges with shortened metacarpals, hip malformations, and short stature. The causative gene is TRPS1 that was shown to be a regulator of the Wnt signaling pathway in mouse.

[Genes]
(TRPS1_2_3) TRPS1 (transcriptional repressor GATA binding 1)
(TRPS2) EXT1 (exostosin glycosyltransferase 1)

[Classification]
Human diseases in ICD-11 classification > 20 Developmental anomalies > Multiple developmental anomalies or syndromes > LD27  Syndromes with skin or mucosal anomalies as a major feature

[Cross-references]
ICD-11: LD27.0Y
MeSH: C536820 D015826 C566033
OMIM: 190350 150230 190351

[References]
Burgess RC. Trichorhinophalangeal syndrome. South Med J 84:1268-70 (1991) PMID:1925732
Carrington PR et al. Trichorhinophalangeal syndrome, type I. J Am Acad Dermatol 31:331-6 (1994) PMID:8034799
Itin PH et al. Trichorhinophalangeal syndrome type III. Dermatology 193:349-52 (1996) PMID:8993967
Chen LH et al. Mutations in TRPS1 gene in trichorhinophalangeal syndrome type I in Asian patients. Br J Dermatol 163:416-9 (2010) doi:10.1111/j.1365-2133.2010.09802.x
Tariq M et al. A novel missense mutation in the TRPS1 gene underlies trichorhinophalangeal syndrome type III. Br J Dermatol 159:476-8 (2008) doi:10.1111/j.1365-2133.2008.08658.x
Fantauzzo KA and Christiano AM. Trps1 activates a network of secreted Wnt inhibitors and transcription factors crucial to vibrissa follicle morphogenesis. Development 139:203-14 (2012) doi:10.1242/dev.069971
Shanske AL et al. Clinical and molecular characterization of a patient with Langer-Giedion syndrome and mosaic del(8)(q22.3q24.13). Am J Med Genet A 146A:3211-6 (2008) doi:10.1002/ajmg.a.32615
